TRGV6 (Homo sapiens): relations recorded in Comparative Toxicogenomics Database

TRGV6 is affected by S-(1,2-dichlorovinyl)-L-cysteine [PMID 35811015]; lipopolysaccharide [PMID 35811015].